MNXR148588: Trihexosylceramide N-acetylhexosaminohydrolase

Reaction: a globoside Gb4Cer (d18:1(4E)) (MNXM1104521) + H2O (WATER) = N-acetyl-alpha-D-galactosamine (MNXM1105934) + Trihexosylceramide (MNXM1371201)
Not balanced or not checked.
Compounds:
- a globoside Gb4Cer (d18:1(4E)) (MNXM1104521; chebi:18259), C45H79N2O23*, charge 0, SMILES [*]C(=O)N[C@@H](CO[C@@H]1O[C@H](CO)[C@@H](O[C@@H]2O[C@H](CO)[C@H](O[C@H]3O[C@H](CO)[C@H](O)[C@H](O[C@@H]4O[C@H](CO)[C@H](O)[C@H](O)[C@H]4NC(C)=O)[C@H]3O)[C@H](O)[C@H]2O)[C@H](O)[C@H]1O)[C@H](O)/C=C/CCCCCCCCCCCCC
- H2O (WATER; mnx:WATER), H2O, charge 0, SMILES [H]O[H]
- N-acetyl-alpha-D-galactosamine (MNXM1105934; chebi:40356), C8H15NO6, charge 0, SMILES CC(=O)N[C@@H]1[C@@H](O)[C@@H](O)[C@@H](CO)O[C@@H]1O
- Trihexosylceramide (MNXM1371201; seedM:cpd02885), C37H66NO18*, charge 0, SMILES [*]C(=O)N[C@@H](CO[C@@H]1O[C@H](CO)[C@@H](O[C@@H]2O[C@H](CO)[C@H](O[C@H]3O[C@H](CO)[C@H](O)[C@H](O)[C@H]3O)[C@H](O)[C@H]2O)[C@H](O)[C@H]1O)[C@H](O)/C=C/CCCCCCCCCCCCC
EC numbers: 3.2.1.52 (beta-N-acetylhexosaminidase)

The same reaction in each source database:
- ModelSEED rxn02922 (Trihexosylceramide N-acetylhexosaminohydrolase; R04184): N-Acetyl-D-chondrosamine + Trihexosylceramide = H2O + Globoside
